# Nalidixic acid Predicted Metabolism Pathway (SMP0174549, PW176224)

Organism: Homo sapiens
Category: Metabolite Pathway / Metabolic

## Description
Metabolites of Nalidixic acid are predicted with biotransformer.

## Proteins
Cytochrome P450 3A4 (CYP3A4, P08684)

## Compounds and other labels in the diagram
Liver; Nalidixic Acid

## References
PMID 35536252, PMID 11181494, PMID 3460094, PMID 3267210